MNXR136545: rbs_594

Reaction: HPr + YpqE-EIIA-phosphate = HPr-His15-phosphate + YpqE-EIIA
Not balanced or not checked.
Compounds:
- HPr (MNXM3033; seedM:cpd16155)
- YpqE-EIIA-phosphate (MNXM7885; seedM:cpd16210)
- HPr-His15-phosphate (MNXM4011; seedM:cpd16153)
- YpqE-EIIA (MNXM7884; seedM:cpd16209)

The same reaction in each source database:
- ModelSEED rxn11192 (rbs_594): HPr-His15-phosphate + YpqE-EIIA = HPr + YpqE-EIIA-phosphate
